Organism: Bos taurus
Type: enzyme
General function: Energy production and conversion
Specific function: NADH + ubiquinone = NAD(+) + ubiquinol

## Associated metabolites
Ubiquinol; QH2; NADH; Ubiquinone; Ubiquinol-6

Protein: NADH-ubiquinone oxidoreductase chain 1 (UniProt Q85EA2, BMDBP00279)